# Narcolepsy without cataplexy
Organism: Homo sapiens
Source: DisGeNet, disease

Members (4):
HCRT, HLA-DQB1, HLA-DRB1, ZNF365